poly(N-isopropylacrylamide-N-tert-butylacrylamide)copolymer
Homo sapiens, Comparative Toxicogenomics Database, MeSH C079805

Poly(N-isopropylacrylamide-N-tert-butylacrylamide)copolymer results in decreased phosphorylation of protein:
- MAPK1, MAPK3, PTK2 (PMID 16460797)
